FGF21 Signaling Network in Adipocytes
mTORC1 Is a Major Regulatory Node in the FGF21 Signaling Network in Adipocytes. Annabel Y. Minard, et al. Cell Rep. 2016 Sep 27;17(1):29-36. PMC6485955, Figure 4

FGF21 binding to the FGFR1/βKlotho complex triggers receptor auto-phosphorylation and subsequent activation of the MAPK pathway and then the mTORC1/S6K pathway. The Akt pathway is only weakly stimulated in response to FGF21. The mTORC1/S6K pathway next stimulates adiponectin secretion, glucose uptake, and UCP1 and FGF21 expression. Regulation of transcription is key for these events. FGF21 signals to many transcription factors.

Automatic matches of the figure's words to Homo sapiens gene names (unchecked): FGFR1, GRB2, GAB1, GAB2, MAP3K3, MAP2K4, MAPK3, MAPK1, RHEB, MLST8, MTOR, BCL6, CRTC2, BBX, ATF7, NFIA, NCBP1, CLOCK, UCP1, FGF21
